Pathway figure: Janus Kinases: An ideal target for the treatment of autoimmune diseases
Paper: Janus Kinases: An ideal target for the treatment of autoimmune diseases. Massimo Gadina. J Investig Dermatol Symp Proc. ;16(1):S70-S72. PMC4181323, FIGURE 1
Text mining of the figure suggests these Homo sapiens genes: IFNA2, IFNA17, IFNA7, IFNA6, STAT5A, JAK1, STAT6, IFNA16, IFNW1, IFNA21, STAT1, IFNA5, IFNA10, IFNK, IFNA4, IFNA8, STAT5B, JAK3, IFNA1, IFNB1, STAT4, STAT2, JAK2, IFNA13, IFNA14, TYK2, STAT3

Caption: Cytokines or interferons bind their cognate receptors and initiate a signaling cascade leading to activation of the latent transcription factors STAT and ultimately gene transcription. JAK inhibitors interfere with this pathway by blocking JAKs enzymatic activity.
